SUB1 (SGD:S000004642)
GO-CAM causal activity model. Organism: Saccharomyces cerevisiae S288C.

Annotated activities:
- SUB1 has chromatin binding [PMID 26147804]
- SUB1 acts in negative regulation of ascospore formation [PMID 26147804]
- SUB1 acts in RNA polymerase III preinitiation complex assembly [PMID 19706510]
- SUB1 acts in positive regulation of transcription by RNA polymerase III [PMID 19706510]
- SUB1 acts in termination of RNA polymerase II transcription [PMID 11389848]
- SUB1 acts in double-strand break repair via nonhomologous end joining [PMID 23554872]
- SUB1 acts in positive regulation of transcription elongation by RNA polymerase II [PMID 15692559]
- SUB1 acts in hyperosmotic response [PMID 19204085]
- SUB1 acts in positive regulation of transcription by RNA polymerase II (part of cellular response to pheromone) [PMID 26837954]
- SUB1 acts in regulation of transcription by RNA polymerase II (part of cellular response to stress) [PMID 19204085]
- SUB1 has transcription coactivator activity [PMID 8617240]
Other statements:
- SUB1 (located in nucleus) [PMID 14562095]